Target family: A1: Pepsin
Class: enzyme

Members:
beta-secretase 1: BACE1 (beta-secretase 1)
beta-secretase 2: BACE2 (beta-secretase 2)
cathepsin D: CTSD (cathepsin D)
cathepsin E: CTSE (cathepsin E)
pepsinogen A5: PGA5 (pepsinogen A5)
progastricsin: PGC (progastricsin)
renin: REN (renin)